# compound 30 [PMID: 22902653]
Type: synthetic organic

Targets:
LIM domain kinase 1 [LIMK1] (inhibitor, inhibition; pIC50 7.6; human; PMID 22902653)
LIM domain kinase 2 [LIMK2] (inhibitor, inhibition; pIC50 7.8; human; PMID 22902653)
testis associated actin remodelling kinase 1 [TESK1] (inhibitor, inhibition; pIC50 5.9; human; PMID 22902653)
testis associated actin remodelling kinase 2 [TESK2] (inhibitor, inhibition; pIC50 6.4; human; PMID 22902653)